RHEA:64308: 3-aminobutanoate + pyruvate = acetoacetate + L-alanine

Left side:
- 3-aminobutanoate [3-aminobutanoic acid zwitterion]: CHEBI:150018; formula C4H9NO2, charge 0; SMILES CC([NH3+])CC(=O)[O-]
- pyruvate: CHEBI:15361; formula C3H3O3, charge -1; SMILES CC(=O)C(=O)[O-]
Right side:
- acetoacetate: CHEBI:13705; formula C4H5O3, charge -1; SMILES CC(=O)CC(=O)[O-]
- L-alanine [L-alanine zwitterion]: CHEBI:57972; formula C3H7NO2, charge 0; SMILES C[C@H]([NH3+])C(=O)[O-]
Reaction SMILES (left to right): CC([NH3+])CC(=O)[O-].CC(=O)C(=O)[O-]>>CC(=O)CC(=O)[O-].C[C@H]([NH3+])C(=O)[O-]
Status: approved, chemically balanced.

Enzymes curated in Swiss-Prot (1 proteins, 1 organisms):
- Caulobacter vibrioides (strain ATCC 19089 / CIP 103742 / CB 15) (Caulobacter crescentus): aptA, Omega-aminotransferase (Q9A3Q9; experimental; PMID:18239415)

Literature: PMID:18239415
